Multipore Transmembrane Ion Channel (Transporter Classification Database)

Several publications, mostly by the same group, have dealt with the use of Multipore Transmembrane Ion Channels to form different artificial ion channel families. They are all based on the same general principle, and therefore are considered to be in a single superfamily (MTM-IC).
1.D.90 - The Channel-forming Transmembrane Multi-block Amphiphile (CTMA) Family
1.D.135 - The Synthetic Anisotropic Ligand-responsive NanoPore (SAL-NP) Family
1.D.162 - The Multiblock Amphiphile (MA) Family
1.D.334 - The Multipore Transmembrane Ion Channel (MTM-IC) Family